EC 3.4.21.94: proprotein convertase 2 (BRENDA) (part 2 of 2)

Espinosa, V.P.; Liu, Y.; Ferrini, M.; Anghel, A.; Nie, Y.; Tripathi, P.V.; Porche, R.; Jansen, E.; Stuart, R.C.; Nillni, E.A.; Lutfy, K.; Friedman, T.C. Differential regulation of prohormone convertase 1/3, prohormone convertase 2 and phosphorylated cyclic-AMP-response element binding protein by short-term and long-term morphine treatment: implications for understanding the "switch" to opiate addiction (2008), Neuroscience, 156, 788-799.
Organisms: Rattus norvegicus
Source tissue: hypothalamus (the effects of short-term (24 h) and long-term (7-day) morphine treatment on the expression of hypothalamic PC1/3 and PC2 and levels of phosphorylated cyclic-AMP-response element binding protein are studied. While short-term morphine exposure down-regulates, long-term morphine exposure up-regulates cyclic-AMP-response element binding protein, PC1/3 and PC2 protein levels in the rat hypothalamus as determined by Western blot analysis)
Application: molecular biology (the regulation of the prohormone processing system by morphine may lead to alterations in the levels of multiple bioactive hormones and may be a compensatory mechanism whereby the organism tries to restore its homeostatic hormonal milieu. The down-regulation of PC1/3, PC2 and P-CREB by short-term morphine and up-regulation by long-term morphine treatment may be a signal mediating the switch from drug use to drug abuse)
Names used: PC2

Cummins, S.F.; York, P.S.; Hanna, P.H.; Degnan, B.M.; Croll, R.P. Expression of prohormone convertase 2 and the generation of neuropeptides in the developing nervous system of the gastropod Haliotis (2009), Int. J. Dev. Biol., 53, 1081-1088.
Organisms: Haliotis asinina
Protein: PC2 (B2ZSS9) (collected from Heron Island Reef, Great Barrier Reef, Australia, gene PC2 encodes a PC2-like enzyme)
Function: metabolism (prohormone convertase 2 belongs to a family of enzymes involved in the proteolytic maturation of neuropeptide precursors into mature peptides that act as neurotransmitters, neuromodulators or neurohormones)
Source tissue: ganglion (expression of the PC2-like enzyme in the adult ganglia of the vetigastropod); larva (expression of the PC2-like enzyme during larval development of the vetigastropod. During trochophore and early veliger larval stages, PC2 is expressed in the vicinity of the forming ganglia of the central nervous system and parts of the putative peripheral nervous system. Later in larval development, at the time the veliger becomes competent to interact with the external environment and initiate metamorphosis, PC2 expression largely restricts to cells of the major ganglia and their commissures); PC2 tissue distributionm, overview; nervous system (during trochophore and early veliger larval stages, PC2 is expressed in the vicinity of the forming ganglia of the central nervous system and parts of the putative peripheral nervous system)
Cloning: gene PC2, DNA and amino acid sequence determination and analysis, phylogenetic analysis
Names used: PC2; PC2-like enzyme; prohormone convertase 2

Zhan, S.; Zhao, H.; J White, A.; Minami, M.; Pignataro, G.; Yang, T.; Zhu, X.; Lan, J.; Xiong, Z.; Steiner, D.F.; Simon, R.P.; Zhou, A. Defective neuropeptide processing and ischemic brain injury: a study on proprotein convertase 2 and its substrate neuropeptide in ischemic brains (2009), J. Cereb. Blood Flow Metab., 29, 698-706.
Organisms: Rattus norvegicus
Substrates and products: dynorphin-A(1-8) + H2O -> ?; L-pGlu-Arg-Thr-Lys-Arg-7-amido-4-methylcoumarin + H2O -> L-pGlu-Arg-Thr-Lys-Arg + 7-amino-4-methylcoumarin
Metals and ions: Ca2+
Inhibitors (-): CT peptide (a PC2-specific inhibitor)
Function: malfunction (PC2 activity is reduced in ischemic brains, brain ischemia attenuates PC2 and PC2-mediated neuropeptide processing. This attenuation may play a role in the pathology of ischemic brain injury. Intracerebroventricular administration of synthetic PC2 substrate dynorphin-A(1-8) significantly reduces the extent of ischemic brain injury, overview); physiological function (PC2 mediates neuropeptide processing in the brain)
Expression: up-regulated (transient upregulation of the mRNA level for PC2 in cerebral cortex at an early reperfusion h in a cerebral ischemia model in rats)
Source tissue: brain (healthy and ischemic); cell culture; cerebral cortex (high PC2 protein content at early ischeic reperfusion hour, which decreases with reperfusion time); neuronal cell
Subunits: x * 75000, pro-PC2 form, SDS-PAGE, x * 64000, mature PC2 form, SDS-PAGE
Molecular weight: 64000 Da (x * 75000, pro-PC2 form, SDS-PAGE, x * 64000, mature PC2 form, SDS-PAGE); 75000 Da (x * 75000, pro-PC2 form, SDS-PAGE, x * 64000, mature PC2 form, SDS-PAGE)
pH optimum: 5 (assay at)
Temperature optimum: 37 °C (assay at)
Names used: PC2; proprotein convertase 2

Zhang, X.; Pan, H.; Peng, B.; Steiner, D.F.; Pintar, J.E.; Fricker, L.D. Neuropeptidomic analysis establishes a major role for prohormone convertase-2 in neuropeptide biosynthesis (2010), J. Neurochem., 112, 1168-1179.
Organisms: Mus musculus
Protein: littermate mice
Function: physiological function (PC2 functions in the generation of neuropeptides from their precursors, of neuropeptides/secretory pathway proteins, quantitative peptidomics, overview. Role of PC2 in the processing of peptides in a variety of brain regions)
Source tissue: amygdala; brain; corpus striatum; hippocampus; hypothalamus; prefrontal cortex; thalamus
Cloning: gene PC2, genotyping of wild-type and haplotype and holotype PC2-deficient mice
Names used: PC2; prohormone convertase-2

Tang, S.S.; Zhang, J.H.; Liu, H.X.; Zhou, D.; Qi, R. Pro-protein convertase-2/carboxypeptidase-E mediated neuropeptide processing of RGC-5 cell after in vitro ischemia (2009), Neurosci. Bull., 25, 7-14.
Organisms: Rattus norvegicus
Inhibitors (-): oxygen and glucose deprivation inhibit the PC2 activity, the pro-PC2 maturation, and thus the neuropeptide pro-protein processing system
Function: physiological function (PC2 is required for the neuropeptide pro-protein processing system)
Expression: up-regulated (proPC2 levels in ischemic RCG-5 cells gradually increase with ischemia and cell death after oxygen and glucose deprivation, while PC2 activity decreasesoverview)
Source tissue: RGC-5 cell (ischemic retinal ganglion cells)
Post-translational modification: proteolytic modification (the pro-protein convertase-2, PC2, needs to activated from a pro-PC2 form to the active PC2 form)
Names used: PC2; pro-protein convertase-2; pro-protein convertase-2/carboxypeptidase-E

Helwig, M.; Lee, S.N.; Hwang, J.R.; Ozawa, A.; Medrano, J.F.; Lindberg, I. Dynamic modulation of PC2-mediated precursor processing by 7B2: preferential effect on glucagon synthesis (2011), J. Biol. Chem., 286, 42504-42513.
Organisms: Mus musculus
Natural substrates and products: Proglucagon + H2O -> ?
Activators (+): small neuroendocrine protein 7B2 (7B2 overexpression decreases the secretion and increases the activity of PC2 within alpha-TC6 cells)
Function: physiological function (proglucagon cleavage has a greater dependence on PC2 activity than other precursors (e.g. proopiomelanocortin) and 7B2-dependent routing of PC2 to secretory granules is cell line-specific)
Names used: PC2; prohormone convertase 2

Iino, K.; Oki, Y.; Yamashita, M.; Matsushita, F.; Hayashi, C.; Yogo, K.; Nishizawa, S.; Yamada, S.; Maekawa, M.; Sasano, H.; Nakamura, H. Possible relevance between prohormone convertase 2 expression and tumor growth in human adrenocorticotropin-producing pituitary adenoma (2010), J. Clin. Endocrinol. Metab., 95, 4003-4011.
Organisms: Homo sapiens
Function: physiological function (PC2 expression and Akt phosphorylation are related at the molecular level, resulting in a change in cell cycle and an increase in pituitary adenoma size)
Source tissue: adenoma cell (human anterior pituitary adenomas are analysed)
Names used: PC2; prohormone convertase 2

Hiramoto, K.; Yamate, Y.; Kobayashi, H.; Ishii, M.; Sato, E.F.; Inoue, M. Ultraviolet B irradiation of the mouse eye induces pigmentation of the skin more strongly than does stress loading, by increasing the levels of prohormone convertase 2 and alpha-melanocyte-stimulating hormone (2013), Clin. Exp. Dermatol., 38, 71-76.
Organisms: Mus musculus
Protein: Pcsk2 (P21661)
Application: medicine (UVB irradiation to the eye and stress loading increase the expression of prohormone convertase 1/3 and prohormone convertase 2 in the pituitary gland. The increase in expression of pituitary prohormone convertase 2 is greater in animals subjected to UVB eye irradiation than to stress, whereas no difference is seen between the two groups for the increase in PC1/3)

Chen, Y.; Cao, W.; Zhou, S.; Shen, L.; Wen, J. Mutant PAX6 downregulates prohormone convertase 2 expression in mouse islets (2013), Exp. Biol. Med. (Maywood), 238, 1259-1264.
Organisms: Mus musculus
Expression: mutant transcriptional factor paired box Pax6 R266Stop protein is stable and regulates the activity of prohormone convertase 2 promoter. The wild-type PAX6 protein imparts a transcriptional effect, and the mutant PAX6 can also regulate the downstream molecules
Source tissue: pancreatic islet

Tangprasittipap, A.; Chouwdee, S.; Phiwsaiya, K.; Laiphrom, S.; Senapin, S.; Flegel, T.W.; Sritunyalucksana, K. Structure and expression of a shrimp prohormone convertase 2 (2012), Gen. Comp. Endocrinol., 178, 185-193.
Organisms: Penaeus monodon
Protein: I6M2I5
Substrates and products: enzyme binds hyperglycemic hormone that plays an important role in glucose metabolism and likely converts pro-CHH1 into a mature neuroendocrine hormone
Expression: gene expression is negatively related with shrimp body weight
Source tissue: gene is expressed in all larval developmental stages and in neuroendrocrine cells in the adult optic lobe; neuroendocrine cell (expression in the adult optic lobe); neurosecretory cell (high gene epression)
Subunits: x * 70400, calculated
Molecular weight: 70400 Da (x * 70400, calculated)
pI: 6.3 (calculated)

Zhan, S.; Zhou, A.; Piper, C.; Yang, T. Dynamic changes in proprotein convertase 2 activity in cortical neurons after ischemia/reperfusion and oxygen-glucose deprivation (2013), Neural Regen. Res., 8, 83-89.
Organisms: Rattus norvegicus
Protein: Pcsk2 (P28841)
Application: medicine (in a rat model of transient focal cerebral ischemia by performing 100 min of middle cerebral artery occlusion, proprotein convertase 2 activity gradually decreases in the ischemic cortex with increasing duration of reperfusion. In an in vitro model of experimental oxygen-glucose deprivation using cultured rat cortical neuron, the number of terminal deoxynucleotidyl transferase-mediated 2'-deoxyuridine 5'-triphosphate-biotin nick end labeling-positive neurons significantly increases and proprotein convertase 2 activity also decreases gradually with increasing duration of oxygen-glucose deprivation)

Nakamoto, K.; Aizawa, F.; Nishinaka, T.; Tokuyama, S. Regulation of prohormone convertase 2 protein expression via GPR40/FFA1 in the hypothalamus (2015), Eur. J. Pharmacol., 762, 459-463 .
Organisms: Mus musculus
Protein: Pcsk2 (P21661)
Expression: up-regulated (intracerebroventricular injection of docosahexaenoic acid or GW9508, a free fatty acid receptor GPR40/FFA1 agonsit, significantly increases PC2 protein expression in the hypothalamus. This increase in PC2 expression is inhibited by pretreatment with GW1100, a GPR40/FFA1 antagonist. application of complete Freund's adjuvant also increases expression)
Source tissue: hypothalamus (PC2 protein in the hypothalamus is colocalized with free fatty acid receptor GPR40/FFA1)
Names used: PCSK2

Tein, K.; Kasvandik, S.; Koks, S.; Vasar, E.; Terasmaa, A. Prohormone convertase 2 activity is increased in the hippocampus of Wfs1 knockout mice (2015), Front. Mol. Neurosci., 8, 45 .
Organisms: Mus musculus
Protein: Pcsk2 (P21661)
Substrates and products: proSAAS + H2O -> little-LEN + ?
Function: physiological function (in wolframin knockout mice, the activity of PC2 in hippocampus is significantly increased, while the protein levels of proPC2 and PC2 and of chaperone secretogranin are unchanged. The processing of proSAAS and proenkephalin is altered in the hippocampus of wolframin knockout mice)
Source tissue: hippocampus
Names used: PC2